Pathway figure: Main pathway disorders leading to muscle proteolysis, atrophy, hypoxia and anti-oxidant response
Paper: Skeletal muscle alterations and exercise performance decrease in erythropoietin-deficient mice: a comparative study. Laurence Mille-Hamard, et al. BMC Med Genomics. 2012;5:29-29. PMC3473259, F2
Text mining of the figure suggests these Homo sapiens genes: GSK3B, MTOR, AKTIP, AKT1, TBC1D1, PRDX4, FOXO1, EIF4G2, B4GALT3, UBE2G1, CLN3, CHFR, CBL, PFKM, CYGB, HIF1A, ENO3, CKM, GAPDH, MIF, NDUFA3
Text mining of the figure suggests these Mus musculus genes: Gsk3b, Mtor, Aktip, Akt1, Tbc1d1, Prdx4, Foxo1, Eif4g2, B4galt3, Ube2g1, Cln3, Chfr, Cbl, Pfkm, Cygb, Hif1a, Eno3, Ckm, Gapdh, Mif, Ndufa3

Caption: Main pathway disorders leading to muscle proteolysis, atrophy, hypoxia and anti-oxidant response. Legends of the figures - are indicated under this figure.
